11-cis-retinol (Homo sapiens): relations recorded in HumanCyc
Pathway Commons derived these pairs by rule from the database's reactions. Any PMIDs belong to those reactions, and may not test the pair.

11-cis-retinol is used to produce 11-cis-retinal [PMID 1503811, 7836368, 10369264, 12226107, 12367507, 12372410 and 5 more].